# rRNA N6-adenosine-methyltransferase ZCCHC4
KEGG ortholog K25177
Symbol: ZCCHC4
EC: 2.1.1.-

Genes in model organisms:
  Homo sapiens (human): ZCCHC4
  Mus musculus (house mouse): Zcchc4
  Drosophila melanogaster (fruit fly): CG12863
  Caenorhabditis elegans (nematode): F33A8.4
